Ortholog: vaccinia related kinase
KEGG ortholog K08816
Symbol: VRK
EC: 2.7.11.1

Diseases
Distal hereditary motor neuropathies (H00856)
Pontocerebellar hypoplasia (H00897)

Functional classification
KEGG Orthology (KO) > Brite Hierarchies > Protein families: metabolism > Protein kinases
Enzymes > 2. Transferases > 2.7  Transferring phosphorus-containing groups > 2.7.11  Protein-serine/threonine kinases > 2.7.11.1  non-specific serine/threonine protein kinase
Protein kinases > Serine/threonine kinases: CK1 group > VRK family

Genes in model organisms
Homo sapiens (human): VRK3, VRK1, VRK2
Mus musculus (house mouse): Vrk3, Vrk1, Vrk2
Drosophila melanogaster (fruit fly): ball
Caenorhabditis elegans (nematode): vrk-1
Rattus norvegicus (rat): Vrk2, Vrk3, Vrk1
Danio rerio (zebrafish): vrk2, vrk1, vrk3

References
Nezu J et al. Identification of two novel human putative serine/threonine kinases, VRK1 and VRK2, with structural similarity to vaccinia virus B1R kinase. Genomics 45:327-31 (1997) PMID:9344656
